Schematic model based on the present study for plant defense responses under salinity with or without 2,4-D application
2,4-D attenuates salinity-induced toxicity by mediating anatomical changes, antioxidant capacity and cation transporters in the roots of rice cultivars. Faisal Islam, et al. Sci Rep. 2017;7:10443. PMC5585390, F7

A schematic model based on the present study for plant defense responses under salinity with or without 2,4-D application. Under saline stress conditions, Na+ passes through the cell membrane via nonselective cation channels (NSCC), induces membrane depolarization, which deactivate potassium (K+) inward rectifier channels (AKT) that limits plant growth by interfering with major physiological functions, disrupting ion homeostasis, diminishing nutrient uptake and produce excessive ROS and lipid peroxidation due to enhanced cellular Na+ level. 2,4-D application modulates the expression of cation transports proteins and antioxidant defense system to reduce ROS production and Na+ uptake in cell through the activation of the salt overly sensitive (SOS) signaling pathway and compartmentalization of sodium in vacuole by Na+/H+ exchangers (NHX).

Automatic matches of the figure's words to Homo sapiens gene names (unchecked): ACACA, MAPK14, MAPK1, MAPK9, ACACB, SOS1, SOD1, MAPK3, SOD3, SOD2, MAPK13, MAPK12, MAPK8, MAPK10, MAPK11
